Schematic representation of homocysteine metabolism and intersection with glutathione (GSH) production and folate cycle
Plasma Levels of Homocysteine and Cysteine Increased in Pediatric NAFLD and Strongly Correlated with Severity of Liver Damage. Anna Pastore, et al. Int J Mol Sci. 2014 Nov;15(11):21202-21214. PMC4264220, F1

Schematic representation of homocysteine metabolism and intersection with glutathione (GSH) production and folate cycle. Methionine derived from protein degradation is converted into homocysteine by the methylation cycle. Homocysteine is then converted into cysteine by the transsulfuration pathway, providing the substrate for GSH synthesis. The synthesis and catabolism of GSH occurs by a regulated series of enzymatic and membrane transport steps that are collectively referred to as the glutathione cycle. Folate (THF) cycle is also reported.

Candidate Homo sapiens genes, from OCR of the figure and alias matching: CBS, MTHFR, HLA-DRB1
